EC 1.1.1.321: benzil reductase [(R)-benzoin forming] (BRENDA)
Reaction: (R)-benzoin + NADP+ = benzil + NADPH + H+
Class: Oxidoreductases > Acting on the CH-OH group of donors > With NAD+ or NADP+ as acceptor

Protein:
- Xanthomonas oryzae, Xanthomonas oryzae IAM 1657 [Konoshi 1985]

Natural substrates and products:
- (R)-benzoin + NADP+ <=> benzil + NADPH + H+ (complete transformation of benzil to (R)-benzoin in cells within 3 days after feeding without formation of 1,2-diphenylethanediol as a side product); Xanthomonas oryzae, Xanthomonas oryzae IAM 1657 [Konoshi 1985]

Substrates and products:
- (R)-benzoin + NADP+ <=> benzil + NADPH + H+; Xanthomonas oryzae, Xanthomonas oryzae IAM 1657 [Konoshi 1985]

Cofactors:
- NADP+; Xanthomonas oryzae [Konoshi 1985]
- NADPH; Xanthomonas oryzae [Konoshi 1985]

Application:
- synthesis (the enzyme can be used for the highly enantioselective reduction of benzil to produce (R)-benzoin); Xanthomonas oryzae [Konoshi 1985]

References:
[Konoshi 1985] Konoshi, J.; Ohta, H.; Tuchihashu, G. Asymmetric reduction of benzil to benzoin catalyzed by the enzyme system of a microorganism (1985), Chem. Lett., 14, 1111-1112.